Kinetic measurements of one enzymatic reaction
Citrus maxima: flavanone 7-O-glucoside 2''-O-beta-L-rhamnosyltransferase (EC 2.4.1.236), C12RT1 (Q8GVE3). Source: UDP-rhamnose:flavanone-7-O-glucoside-2''-O-rhamnosyltransferase. Purification and characterization of an enzyme catalyzing the production of bitter compounds in citrus (PMID 1939145).
  - forward direction; tissue leaf; rate law Michaelis-Menten; pH 7.5, 37 °C; concentration(Naringenin 7-O-beta-D-glucoside) 0.0001 M, Km(UDP-L-rhamnose) 1.3e-06 M, concentration(UDP-L-rhamnose) 0 to 1e-06 M
  - forward direction; tissue leaf; rate law Michaelis-Menten; pH 7.5, 37 °C; Km(Naringenin 7-O-beta-D-glucoside) 2.4e-06 M, concentration(UDP-L-rhamnose) 1e-07 M, concentration(Naringenin 7-O-beta-D-glucoside) 0 to 0.0001 M

Reaction: UDP-L-rhamnose + Naringenin 7-O-beta-D-glucoside <-> UDP + Naringin (SABIO-RK)